IL-1 Signaling (SBML model, repository sybila/biodivine-boolean-models) (part 4 of 4)

Publication: PMID 21968890

The pro-inflammatory cytokines interleukin 1 (IL-1) and 6 (IL-6) are crucially involved in the regulation of a multitude of physiological processes, in particular coordinating the immune response upon bacterial infection and tissue injury. Both interleukins induce complex signalling cascades and trigger the production of mitogenic, pro-proliferative, anti-apoptotic, chemotactic, and pro-angiogenic factors thereby affecting the delicate balance between regenerationvs. invasive growth, tumourigenesis and metastasis. Moreover, several links to insulin resistance have been found within their associated signalling networks. Focusing on this from a systems biology perspective, we introduce comprehensive large-scale network models of IL-1 and IL-6 signalling which are based on a logical modelling approach and reflect the current biological knowledge. Theoretical network analysis enabled us to uncover general topological features and to make testable predictions on the stimulus-response behaviour of the networks. In this context, non-intuitive network-wide species dependencies as well as structures of regulatory feedback and feed-forward mechanisms could be characterised. By integrating high-throughput phosphoproteomic data from primary human hepatocytes we optimised the model structures to obtain models with high prediction accuracy for hepatocytes. Our model-based data analysis, for instance, suggested model modifications regarding (i) Akt contribution to IL-1-stimulated p38 MAPK activation and (ii) insignificant p38 MAPK activation in response to IL-6. In light of the presented results and in conjunction with the detailed model documentations, both models hold great potential for theoretical studies and practical applications.

- dum_cebp_cox2: level 1 if S_1 = 1 or S_66 = 1; otherwise 0
   inputs: cebpb (activates), cebpd (activates)
   Cebpb and Cepbd can each activate dum_cebp_cox2 [1].
- dum_ikkab_or_ikkbb_nemo_ikkb_a: level 1 if S_20 = 1 or S_117 = 1; otherwise 0
   inputs: ikkbb_nemo (activates), ikkab_nemo (activates)
   Ikkab_nemo or ikkabb_nemo can each independently activate dum_ikkab_or_ikkbb_nemp_ikkb_a [1].
- il1ra: level 1 if S_51 = 1 or S_83 = 1 and S_73 = 1; otherwise 0
   inputs: dum_cebp_il1ra (activates), nfkb (activates), sil1r12 (activates)
   Il1ra can be activated by the joint activity of nfkb and dum_cebp_il1ra or by sil1r12 [1].
- dum_tak1_tab_or_mekk3_ikkb_a: level 1 if S_6 = 1 and S_78 = 1 or S_94 = 1; otherwise 0
   inputs: mekk3 (activates), tak1_tab (activates), irak1_ub (activates)
   Dum_tak1_tab_or_mekk3_ikkb_a can be activated by the joint activity of tak1_tab and irak1_ub, or by mekk3 [1].
- ikkb_a: level 1 if S_31 = 1 and S_28 = 1; otherwise 0
   inputs: dum_ikkab_or_ikkbb_nemo_ikkb_a (activates), dum_tak1_tab_or_mekk3_ikkb_a (activates)
   Dum_ikkab_or_ikkbb_nemo_ikkb_a and dum_tak1_tab_or_mekk3_ikkb_a are both required for activation of ikkb_a [1].
- dum_il1_r1: level 1 if S_100 = 1 or S_88 = 1; otherwise 0
   inputs: il1a (activates), il1b (activates)
   Il1a and Il1b can each activate dum_il1_r1 [1].
- ccl2: level 1 if S_36 = 1 and S_11 = 1 and S_73 = 1 and S_114 = 1; otherwise 0
   inputs: ap1 (activates), cjun (activates), nfkb (activates), gsk3 (activates)
   Ap1, cJUN, GSK3 and NFKB are all required for ccl2 activation [1].
- ap1: level 1 if S_111 = 1 or S_8 = 1 or S_11 = 1; otherwise 0
   inputs: cjun (activates), cfos (activates), atf2 (activates)
   Ap-1 can be activated by atf2, cfos or cjun [1].
- hnf4a: level 1 if S_22 = 1 and S_54 = 1; otherwise 0
   inputs: ros (activates), nuc_p38 (activates)
   Nuc_p38 and ROS are both required for activation of hnf4a [1].
- pi3k: level 1 if S_92 = 1 or S_77 = 1; otherwise 0
   inputs: myd88 (activates), il1rc (activates)
   Il1rc or myd88 activates PI3K [1].
- upa: level 1 if S_36 = 1 and S_111 = 1; otherwise 0
   inputs: ap1 (activates), atf2 (activates)
   Ap1 and ATF2 are both required to activate uPA [1].
- irak4: level 1 if S_92 = 1 and not (S_112 = 1); otherwise 0
   inputs: myd88 (activates), smyd88 (inhibits)
   Irak4 is activated by myd88 and inactivated by smyd88. The inhibition of smyd88 is dominant over the activaiton by myd88 [1].
- elk1: level 1 if S_71 = 1 or S_55 = 1 or S_22 = 1; otherwise 0
   inputs: erk12 (activates), jnk (activates), nuc_p38 (activates)
   Elk1 can be activated by erk12, jnk or nuc_p38 [1].
- a20: level 1 if S_43 = 1; otherwise 0
   inputs: abin2 (activates)
   Abin2 activates A20 [1].
- ikkaa: level 1 if S_29 = 1; otherwise 0
   inputs: ikka (activates)
   IKKa activates IKKaa [1].
- dum_irak1_or_2_traf6_ub: level 1 if S_95 = 1 or S_110 = 1; otherwise 0
   inputs: irak2 (activates), irak1 (activates)
   Irak1 and Irak2 can each activate dum_irak1_or_2_traf6_ub [1].
- dum_mek3_or_4_or_6_nuc_p38: level 1 if S_74 = 1 or S_58 = 1 or S_89 = 1; otherwise 0
   inputs: mek6 (activates), mek4 (activates), mek3 (activates)
   Mek3, mek4 and mek6 can each activate dum_mek3_or_4_or_6_nuc_p38 [1].
- mek7: level 1 if S_94 = 1 or S_6 = 1; otherwise 0
   inputs: mekk3 (activates), tak1_tab (activates)
   Mek7 can be activated by mekk3 or tak1_tab [1].
- tdum_il1ra_ilr12: level 1 if S_30 = 1; otherwise 0
   inputs: il1ra (activates)
   il1ra activates tdum_il1ra_il12 [1].
- ikba_diss: level 1 if S_17 = 1; otherwise 0
   inputs: ikka_a (activates)
   IKKa activates ikba_diss [1].
- irak1c: level 1 if S_92 = 1 and S_57 = 1; otherwise 0
   inputs: myd88 (activates), tollip (activates)
   MyD88 and tollip are both required for activation of irak1c [1].
- tdum_cyt_p38_tak1_tab: level 1 if S_81 = 1; otherwise 0
   inputs: cyt_p38 (activates)
   cyt_p38 is activated by tdum_cyt_p38_tak1_tab [1].
- ros: level 1 if not (S_19 = 1 or S_73 = 1); otherwise 0
   inputs: nfkb (inhibits), inos (inhibits)
   iNOS and NFKB each deactivate ROS [1].
- jnk: level 1 if S_16 = 1 and not (S_67 = 1); otherwise 0
   inputs: mkp1 (inhibits), dum_mek4_or_7_jnk (activates)
   JNK is activated by dum_mek4_or_7_jnk. Mkp1 deactivates JNK and is dominant over dum_mek4_or_7_jnk [1].
- pro_il1b: level 1 if S_60 = 1 and S_11 = 1 and S_106 = 1 and S_73 = 1; otherwise 0
   inputs: dum_cebp_pro_il1b (activates), cjun (activates), ck2 (activates), nfkb (activates)
   cJUN, CK2, dum_cebp_pro_il1b, and NFKB are all required to activate pro_il1b [1].
- tollip: level 1 if S_77 = 1; otherwise 0
   inputs: il1rc (activates)
   il1rc activates tollip [1].
- mek4: level 1 if S_94 = 1 or S_6 = 1; otherwise 0
   inputs: mekk3 (activates), tak1_tab (activates)
   Mek4 can be activated by MEKK3 or Tak1_tab [1].
- il1r2: level 1 if S_63 = 1 and not (S_30 = 1); otherwise 0
   inputs: il1ra (inhibits), dum_il1_r2 (activates)
   Dum_il_r1 is an activator of il1r, while il1ra is an inhibitor of il1r1 and is dominant over the activator [1].
- dum_cebp_pro_il1b: level 1 if S_1 = 1 or S_66 = 1; otherwise 0
   inputs: cebpd (activates), cebpb (activates)
   Cebpb and Cepbd can each activate dum_cebp_pro_il1b [1].
- tdum_tpl2_degr_tp2: level 1 if S_3 = 1; otherwise 0
   inputs: tpl2_degr (activates)
   Tpl2_degr activates tdum_tpl2_degr_tp2 [1].
- dum_il1_r2: level 1 if S_100 = 1 or S_88 = 1; otherwise 0
   inputs: il1a (activates), il1b (activates)
   Il1a and Il1b can each activate dum_il1_r2 [1].
- hgf: level 1 if S_18 = 1 and S_39 = 1; otherwise 0
   inputs: pro_hgf (activates), upa (activates)
   HGF and uPA are both required for HGF activation [1].
- hsp27_ps: level 1 if S_101 = 1; otherwise 0
   inputs: mk2 (activates)
   MK2 activates hsp27_ps [1].
- cebpb: level 1 if S_22 = 1 or S_71 = 1; otherwise 0
   inputs: erk12 (activates), nuc_p38 (activates)
   Erk12 or nuc_p38 can each independently activate cebpb [1].
- mkp1: level 1 if S_36 = 1; otherwise 0
   inputs: ap1 (activates)
   Mkp1 is activated by ap1 [1].
- sap1: level 1 if S_71 = 1 or S_55 = 1 or S_22 = 1; otherwise 0
   inputs: erk12 (activates), jnk (activates), nuc_p38 (activates)
   SAP1 can be activated by erk12, jnk or nuc_p38 [1].
- il1r1: level 1 if S_34 = 1 and not (S_30 = 1); otherwise 0
   inputs: il1ra (inhibits), dum_il1_r1 (activates)
   Dum_il_r1 is an activator of il1r, while il1ra is an inhibitor of il1r1 and is dominant over the activator [1].
- mek1: level 1 if S_99 = 1; otherwise 0
   inputs: tpl2 (activates)
   TPL2 activates MEK1 [1].
- erk12: level 1 if S_70 = 1 and not (S_67 = 1); otherwise 0
   inputs: mkp1 (inhibits), mek1 (activates)
   Erk12 is activated by mek1, and deactivated by mkp1 [1].
- tdum_mkp1_p38_jnk_erk12: level 1 if S_67 = 1; otherwise 0
   inputs: mkp1 (activates)
   MKP1 activates tdum_mkp1_p38_jnk_erk12 [1].
- nfkb: level 1 if S_10 = 1 and S_118 = 1 and not (S_102 = 1); otherwise 0
   inputs: p50 (activates), p65 (activates), ikba (inhibits)
   p50 and p65 are both required to activate NF-KB. IkBa is an inhibitor of NF-KB and is dominant over the activators [1].
- mek6: level 1 if S_94 = 1 or S_6 = 1; otherwise 0
   inputs: mekk3 (activates), tak1_tab (activates)
   Mek6 can be activated by mekk3 or Tak1_tab [1].
- il1rc: level 1 if S_69 = 1 and not (S_59 = 1 or S_51 = 1); otherwise 0
   inputs: il1r1 (activates), il1r2 (inhibits), sil1r12 (inhibits)
   IL1r1 is an activator of il1rc, while il1r2 and sil1r12 are both inhibitors of il1rc. Both inhibitors are dominant over il1r1 [1].
- irak1_ub: level 1 if S_80 = 1 and S_75 = 1; otherwise 0
   inputs: pellino (activates), trika1 (activates)
   Trika1 and pellino are both required for irak1_ub [1].
- dum_ikkab_nemo_akt_or_ck2_p65: level 1 if S_106 = 1 or S_20 = 1 and S_91 = 1; otherwise 0
   inputs: ikkab_nemo (activates), ck2 (activates), akt (activates)
   IL-1 mediates the regulatory S536- phosphorylation within the C-terminal transactivation domain 1 (TAD1) of p65 IKK?-dependently (and via additional kinases, which may act redundantly), increasing its transcriptional activity (as shown in in HeLa
- pellino: level 1 if S_110 = 1 or S_40 = 1; otherwise 0
   inputs: irak4 (activates), irak1 (activates)
   IRAK1 or IRAK4 can each activate pellino [1].
- cyt_p38: level 1 if S_101 = 1 and S_22 = 1; otherwise 0
   inputs: mk2 (activates), nuc_p38 (activates)
   MK2 and Nuc_p38 are both required for activation of cyt_p38 [1].
- ksrp: level 1 if not (S_81 = 1); otherwise 0
   inputs: cyt_p38 (inhibits)
   Ksrp is deactivated by cyt_p38 [1].
- dum_cebp_il1ra: level 1 if S_1 = 1 or S_66 = 1; otherwise 0
   inputs: cebpd (activates), cebpb (activates)
   Cebpb and Cepbd can each activate dum_cebp_il1ra [1].
- traf6: level 1 if S_110 = 1; otherwise 0
   inputs: irak1 (activates)
   Irak1 activates Traf6 [1].
- irs1_ps: level 1 if S_71 = 1 or S_32 = 1 or S_55 = 1; otherwise 0
   inputs: erk12 (activates), jnk (activates), ikkb_a (activates)
   Irs1_ps can be activated by erk12, ikkb_a or jnk [1].
- tdum_hsp27_ps_traf6_ub: level 1 if S_65 = 1; otherwise 0
   inputs: hsp27_ps (activates)
   hsp27_ps activates tdum_hsp27_ps_traf6_ub [1].
- il1b: level 1 if S_51 = 1; otherwise 0
   inputs: sil1r12 (activates)
   Soluble IL-1RII activates  IL-1b [1].
- mek3: level 1 if S_6 = 1 or S_94 = 1; otherwise 0
   inputs: mekk3 (activates), tak1_tab (activates)
   MEKK3 or Tak1_tab can each activate mek3 [1].
- ttp: level 1 if not (S_101 = 1); otherwise 0
   inputs: mk2 (inhibits)
   MK2 is a negative regulator of TTP [1].
- akt: level 1 if S_107 = 1 and S_12 = 1 and S_61 = 1; otherwise 0
   inputs: mtorc2 (activates), pip3 (activates), pdk1 (activates)
   Pip3, PDK1, and mTOR2 are all required for activation of akt [1].
- myd88: level 1 if S_77 = 1; otherwise 0
   inputs: il1rc (activates)
   Il1rc activates myd88 [1].
- nalp_infl: level 1 if not (S_71 = 1); otherwise 0
   inputs: erk12 (inhibits)
   ERK1/2 is an inhibitor of nalp_infl [1].
- mekk3: level 1 if S_15 = 1 or S_84 = 1; otherwise 0
   inputs: traf6 (activates), traf6_ub (activates)
   Traf6 and traf6_ub  can each independently activate mekk3 [1].
- irak2: level 1 if S_40 = 1 and S_92 = 1 and S_57 = 1 and not (S_52 = 1); otherwise 0
   inputs: irak4 (activates), myd88 (activates), irak1c (inhibits), tollip (activates)
   Irak4, myd88, and tollip are all required for activation of irak2. Irak1c inhibits irak2 and is dominant over all activators [1].
- il1b_new: level 1 if S_56 = 1 and S_93 = 1; otherwise 0
   inputs: nalp_infl (activates), pro_il1b (activates)
   Il1b_new is activated by nalp_infl and pro_il1b [1].
- cjun_gene: level 1 if S_104 = 1; otherwise 0
   inputs: msk1 (activates)
   MSK1 activates cJun_gene [1].
- nik: level 1 if S_6 = 1; otherwise 0
   inputs: tak1_tab (activates)
   TAK1 activates NIK [1].
- tpl2: level 1 if S_43 = 1 and S_85 = 1 and not (S_3 = 1 or S_116 = 1); otherwise 0
   inputs: tpl2_degr (inhibits), src (activates), abin2 (activates), p105 (inhibits)
   TPL2 is activated by abin2 and src. p105 and tpl2_degr are negative regulators of tpl2 and are dominant over the positive regulators [1].
- il1a: level 1 if S_51 = 1; otherwise 0
   inputs: sil1r12 (activates)
   sil1r12 activates il1ra [1].
- mk2: level 1 if S_22 = 1; otherwise 0
   inputs: nuc_p38 (activates)
   Mk2 is activated by nuc_p38 [1].
- ikba: level 1 if S_73 = 1 or not (S_103 = 1 or S_50 = 1 or S_73 = 1); otherwise 0
   inputs: ikba_degr (inhibits), ikba_diss (inhibits), nfkb (activates)
   IKBA is activated by NFKB. IKBA can be deactivated by the presence of IKBA dissolution and IKBA degradation. The joint activity of the negative regulators is dominant over the activator  [1].
- ikba_degr: level 1 if S_32 = 1 or S_106 = 1 or S_45 = 1 and S_98 = 1; otherwise 0
   inputs: ikkb_a (activates), nik (activates), ikkaa (activates), ck2 (activates)
   IKBa can be activated by CK2 or IKBa independently, or by the activity of both IKKAa and nik [1].
- msk1: level 1 if S_71 = 1 or S_22 = 1; otherwise 0
   inputs: erk12 (activates), nuc_p38 (activates)
   MSK1 can be activated by nuc_p38 or ERK12 [1].
- tdum_il1r2_il1rc: level 1 if S_59 = 1; otherwise 0
   inputs: il1r2 (activates)
   il1r2 activates tdum_il1r2_il1rc [1].
- ikkaa_nemo: level 1 if S_29 = 1 and S_23 = 1; otherwise 0
   inputs: ikka (activates), nemo (activates)
   IKKa and NEMO are both required to activate ikkaa_nemo [1].
- cox2: level 1 if S_36 = 1 or S_27 = 1 or S_73 = 1 or S_11 = 1; otherwise 0
   inputs: ap1 (activates), cjun (activates), nfkb (activates), dum_cebp_cox2 (activates)
   Cox2 can be activated by AP1, cJun, dum_cebp_cox2 or NFKB [1].
- irak1: level 1 if S_40 = 1 and S_92 = 1 and S_57 = 1 and not (S_52 = 1 or S_41 = 1); otherwise 0
   inputs: irakm (inhibits), irak4 (activates), myd88 (activates), irak1c (inhibits), tollip (activates)
   Irak4, myd88, and tollip are all required for the activation of irak1. Irak-m and irak-c are both inhibitors of irak1 and are both dominant over the activators [1].
- atf2: level 1 if S_22 = 1 or S_55 = 1 or S_71 = 1; otherwise 0
   inputs: erk12 (activates), jnk (activates), nuc_p38 (activates)
   Erk12, jnk or nuc_p38 can activate ATF2 [1].
- nc_nfkb_pathway: level 1 if S_98 = 1 and S_45 = 1; otherwise 0
   inputs: nik (activates), ikkaa (activates)
   NIK and IKKaa are required to activate nc_nfkb_pathway [1].
- gsk3: level 1 if not (S_91 = 1); otherwise 0
   inputs: akt (inhibits)
   Gsk3 is inactivated by akt [1].
- lbp: level 1 if S_66 = 1 and S_36 = 1; otherwise 0
   inputs: ap1 (activates), cebpb (activates)
   AP1 and CEBPB are both required to activate lbp [1].
- p105: level 1 if not (S_14 = 1); otherwise 0
   inputs: p105_degr (inhibits)
   p105 is negatively regulated by p105_degr [1].
- ikkbb_nemo: level 1 if S_76 = 1 and S_23 = 1; otherwise 0
   inputs: ikkb (activates), nemo (activates)
   Ikkab_nemo is activated by the presence of ikkb and nemo [1].
- p65: level 1 if S_79 = 1 and not (S_13 = 1); otherwise 0
   inputs: socs1 (inhibits), dum_ikkab_nemo_akt_or_ck2_p65 (activates)
   dum_ikkab_nemo_akt_or_ck2_p65 activates p65, while SOCS1 inactivates p65 and is dominant over dum_ikkab_nemo_akt_or_ck2_p65 [1].